Candidate Homo sapiens genes, from OCR of the figure and alias matching: TAM

Caption: The pathway with solid bold arrows was functionally characterized by the identification of novel genes, and intermediate compounds were also identified and estimated. Pathways with dashed bold arrows were proposed accordingly based on the feeding test with IAM and TAM. Solid thin arrows denote pathways proposed in green plants but not known in fungi including N. crassa. Unidentified homologues of the genes in N. crassa for the respective biosynthetic steps are indicated by question marks. IAN, with bracketed lines, has not been identified in the N. crassa culture. All other indoles without any brackets (except IAM and TAM) were identified from the culture upon tryptophan feeding. Indole-3-pyruvic acid (IPA) and indole-3-acetaldehyde (IAAld) are very unstable compounds and spontaneously convert into indole-3-lactic acid (ILA) and indole-3-ethanol (TOL), respectively. ILA and TOL can be readily identified in culture as a proxy for IPA and IAAld, respectively. Numbers in the figure reflect different enzymes: 1—tryptophan aminotransferase, 2—pyruvate decarboxylase, 3—aldehyde dehydrogenase, 4—flavin monooxygenase, 5—L-amino acid oxidase, 6—N-acylethanolamine amidohydrolase, 7 –aromatic-L-amino acid decarboxylase and glutamate decarboxylase.
Paper: Characterization of indole-3-pyruvic acid pathway-mediated biosynthesis of auxin in Neurospora crassa. Puspendu Sardar, et al. PLoS One. 2018;13(2):e0192293. PMC5805262, F4
Pathway figure: Characterization of indole-3-pyruvic acid pathway-mediated biosynthesis of auxin in Neurospora crassa
